Organism: Clostridium botulinum (strain 657 / Type Ba4)

Member: Bifunctional protein GlmU, gene glmU (CLJ_B3875), UniProt C3KWA1, EC 2.7.7.23, 2.3.1.157
  alpha-D-glucosamine 1-phosphate + acetyl-CoA = N-acetyl-alpha-D-glucosamine 1-phosphate + CoA + H(+) [RHEA:13725]
  N-acetyl-alpha-D-glucosamine 1-phosphate + UTP + H(+) = UDP-N-acetyl-alpha-D-glucosamine + diphosphate [RHEA:13509]
  Cofactors: Mg(2+)
  Location: Cytoplasm
  Function: Catalyzes the last two sequential reactions in the de novo biosynthetic pathway for UDP-N-acetylglucosamine (UDP-GlcNAc). The C-terminal domain catalyzes the transfer of acetyl group from acetyl coenzyme A to glucosamine-1-phosphate (GlcN-1-P) to produce N-acetylglucosamine-1-phosphate (GlcNAc-1-P), which is converted into UDP-GlcNAc by the transfer of uridine 5-monophosphate (from uridine 5-triphosphate), a reaction catalyzed by the N-terminal domain.
  Evidence for the pathway: by sequence model

Pathway: LPS lipid A biosynthesis (bacterial outer membrane biogenesis) in Clostridium botulinum (strain 657 / Type Ba4).
